Possible Homo sapiens genes, matched automatically to the figure's text: STAT3, RFX1, HDAC1, DNMT1, ME3, IL17A

Caption: Model of an atypical IL-6-Stat3-RFX1-IL-17A regulatory pathway in CD4+ T cells of SLE patients. IL-6 stimulation causes the phosphorylation of STAT3, which binds intron 7 of RFX1 to repress RFX1 gene transcription through increased DNA methylation and decreased histone acetylation. Decreased RFX1 leads to the loss of recruitment of DNMT1, HDAC1, and SUV39H1 to the promoter of IL17A gene, which decreases the DNA methylation and histone H3K9 tri-methylation and increases the histone acetylation, thereby inducing the activation of IL17A gene transcription
Paper: IL-6/STAT3 pathway induced deficiency of RFX1 contributes to Th17-dependent autoimmune diseases via epigenetic regulation. Ming Zhao, et al. Nat Commun. 2018;9:583. PMC5805701, Fig. 10
Pathway figure: An atypical IL-6-Stat3-RFX1-IL-17A regulatory pathway in CD4+ T cells of SLE patients
